Organism: Saccharomyces cerevisiae S288C
EC: 5.4.99.25
Location: Nucleus. Mitochondrion
General function: Involved in RNA processing
Specific function: Responsible for synthesis of pseudouridine from uracil- 55 in the psi GC loop of transfer RNAs

Reactions:
Uracil + alpha-D-ribose 5-phosphate <=> water + Pseudouridine 5'-phosphate

Metabolites:
Uracil; alpha-D-ribose 5-phosphate; Pseudouridine 5'-phosphate; water

Gene Ontology:
Function: pseudouridine synthase activity; RNA binding; catalytic activity; binding; isomerase activity; intramolecular transferase activity; nucleic acid binding
Process: RNA modification; pseudouridine synthesis; RNA processing; metabolic process; macromolecule metabolic process; cellular macromolecule metabolic process; RNA metabolic process

References:
PMID 8553702, PMID 9169873, PMID 9358157, PMID 14562106, PMID 18407956

Protein: tRNA pseudouridine synthase 4 (PUS4, YNL292W, UniProt P48567); also called tRNA pseudouridine 55 synthase, Psi55 synthase, tRNA pseudouridylate synthase 4, tRNA-uridine isomerase 4